Pathway figure: Schematic view of kallistatin action in the canonical Wnt pathway
Paper: Antagonizing Wnt Pathway in Diabetic Retinopathy. Ling Zhao, et al. Diabetes. 2013 Dec;62(12):3993-3995. PMC3837055, F1
Automatic matches of the figure's words to Homo sapiens gene names (unchecked): LRP6, LRP5, GSK3B, APC, CTNNB1

Caption: A schematic view of kallistatin action in the canonical Wnt pathway. A: The canonical Wnt pathway is activated when Wnt binds to coreceptor complex of Frizzled and LRP5/6. Then GSK-3β is inactivated by the action of a multiplex including AXIN and Dvl. Phosphorylation and degradation of β-catenin is inhibited, which leads to β-catenin accumulation in the cytoplasm and its translocation to the nucleus. In the nucleus, β-catenin binds and complexes with TCF4/LEF to activate transcription of target genes. B: Kallistatin inhibits Wnt signaling by binding to LRP6. Cytosolic β-catenin is phosphorylated by the complex containing AXIN/APC/CK1/GSK-3β. Phosphorylated β-catenin is ubiquitinated and degraded in the cytoplasm. KS, kallistatin; APC, adenomatous polyposis coli; Dvl, Dishevelled; CK1, casein kinase 1; P, phosphorylation; Ub, ubiquitination.
